MNXR201090: reaction in the MetaNetX namespace

Reaction: CMP + 2-C-methyl-D-erythritol 3,4-cyclophosphate + H(+) = 4-CDP-2-C-methyl-D-erythritol
Mass and charge balanced.

The same reaction in each source database:
- Rhea 68364: 4-CDP-2-C-methyl-D-erythritol = 2-C-methyl-D-erythritol 3,4-cyclophosphate + CMP + H(+)
